NO3 transport in Acinetobacter baumannii ATCC 19606 = CIP 70.34 = JCM 6841
Subsystem of Curated model of A. baumannii ATCC 19606 (BioModels MODEL2406250008), a genome-scale metabolic model of Acinetobacter baumannii ATCC 19606 = CIP 70.34 = JCM 6841. It holds 1 reaction and 8 genes.

- External Nitrate [extracellular] + ATP [cytoplasm] → Nitrate [cytoplasm] + ADP [cytoplasm] + Orthophosphate [cytoplasm]. Nitrate ABC transporter, encoded by PROKKA_01111 or (PROKKA_02613 and PROKKA_03621 and PROKKA_02958 and PROKKA_03233) or (PROKKA_03619 and PROKKA_02959) or PROKKA_01109.

Genes: PROKKA_01111, PROKKA_02613, PROKKA_03621, PROKKA_02958, PROKKA_03233, PROKKA_03619, PROKKA_02959, PROKKA_01109